11 reactions in ModelSEED biochemistry, ordered through shared intermediates.

1. NADH + H+ + Ubiquinone-8 => NAD + Ubiquinol-8
  dihydronicotinamide adenine dinucleotide-coenzyme Q reductase, rxn08975; EC 1.6.5.2, 1.6.5.3, 1.6.5.9
2. Succinate + Ubiquinone-8 => Fumarate + Ubiquinol-8
  fumarate reductase complex (i.e. FRD, involved in anaerobic respiration, repressed in aerobic respiration), rxn09272; EC 1.3.5.1, 1.3.99.1
3. NADH + H+ + Ubiquinone-9 => NAD + ubiquinol(9)
  dihydronicotinamide adenine dinucleotide-coenzyme Q reductase, rxn36772; EC 1.6.5.2, 1.6.5.3
4. NADH + H+ + Ubidecarenone => NAD + ubiquinol(10)
  dihydronicotinamide adenine dinucleotide-coenzyme Q reductase, rxn36773; EC 1.6.5.2, 1.6.5.3
5. Succinate + Ubiquinone-9 => Fumarate + ubiquinol(9)
  fumarate reductase complex (i.e. FRD, involved in anaerobic respiration, repressed in aerobic respiration), rxn37562; EC 1.3.5.1
6. Succinate + Ubidecarenone => Fumarate + ubiquinol(10)
  fumarate reductase complex (i.e. FRD, involved in anaerobic respiration, repressed in aerobic respiration), rxn37563; EC 1.3.5.1
7. NADH + H+ + Ubiquinones <=> NAD + Ubiquinols
  dihydronicotinamide adenine dinucleotide-coenzyme Q reductase, rxn20240; EC 1.6.5.-, 1.6.5.3, 1.6.5.9
8. O2 + 2 Ubiquinols <=> 2 H2O + 2 Ubiquinones
  cyanide-insensitive oxidase, rxn22798; EC 1.10.3.11
9. Succinate + Ubiquinones <=> Fumarate + Ubiquinols
  fumarate reductase complex (i.e. FRD, involved in anaerobic respiration, repressed in aerobic respiration), rxn27229; EC 1.3.5.1
10. Oxidized-Ferroproteins + Ubiquinols <=> 2 H+ + Reduced-Ferroproteins + Ubiquinones
  RXN-6883.c, rxn24208; EC 1.-.-.-
11. NADH [inside] + 5 H+ [inside] + Ubiquinones [inside] <=> NAD [inside] + 4 H+ [outside] + Ubiquinols [inside]
  Complex I dehydrogenase, rxn37688; EC 1.6.5.3, 7.1.1.2

The MetaCyc pathway above is aerobic respiration III (alternative oxidase pathway).
Classes: Aerobic Respiration; Electron Transfer; ; Generation of Precursor Metabolite and Energy